Rac1 (MGI:MGI:97845)
Organism: Mus musculus
Type: Gene Ontology causal activity model

Annotated activities:
- Rac1 has GTP binding [direct assay: PMID 12783890]
- Rac1 has GTPase activity [direct assay: PMID 10699171]
- Rac1 acts causally upstream of or within regulation of neuronal synaptic plasticity (occurs in spinal cord dorsal horn) [genetic interaction, mutant phenotype: PMID 25865668]
- Rac1 acts causally upstream of or within substrate adhesion-dependent cell spreading [direct assay: PMID 18156211]
- Rac1 acts causally upstream of or within auditory receptor cell morphogenesis (results in morphogenesis of cochlear inner hair cell) [mutant phenotype: PMID 20016102]
- Rac1 acts causally upstream of or within angiotensin-activated signaling pathway (part of heart process) [direct assay: PMID 26975711]
- Rac1 acts causally upstream of or within regulation of ERK5 cascade (occurs in fibroblast of cardiac tissue) [direct assay: PMID 26975711]
- Rac1 acts causally upstream of or within cell migration [direct assay: PMID 15728191]
- Rac1 acts causally upstream of or within cytoskeleton organization [direct assay: PMID 14657280]
- Rac1 acts causally upstream of or within positive regulation of ruffle assembly [sequence orthology: PMID 15467718]
- Rac1 acts causally upstream of or within protein localization to plasma membrane (primary input Net1) [direct assay: PMID 23184663]
- Rac1 acts causally upstream of or within anatomical structure arrangement (occurs in organ of Corti) [mutant phenotype: PMID 20016102]
- Rac1 acts causally upstream of or within endocytosis [direct assay: PMID 12446704]
- Rac1 acts causally upstream of or within actin cytoskeleton organization [sequence orthology: GO_REF:0000008]
- Rac1 acts causally upstream of or within Wnt signaling pathway, planar cell polarity pathway [genetic interaction: PMID 18953410]
- Rac1 acts causally upstream of or within epithelial cell morphogenesis (results in morphogenesis of cochlear inner hair cell) [mutant phenotype: PMID 20016102]
- Rac1 acts causally upstream of or within axon guidance (occurs in cerebral cortex) [mutant phenotype: PMID 17409253]
- Rac1 acts causally upstream of or within lamellipodium assembly [direct assay: PMID 15728191]
- Rac1 acts causally upstream of or within regulation of cell migration [mutant phenotype: PMID 17409253]
- Rac1 acts causally upstream of or within positive regulation of actin filament polymerization [direct assay: PMID 12853475]
- Rac1 acts causally upstream of or within embryonic olfactory bulb interneuron precursor migration (occurs in olfactory lobe; results in movement of interneuron) [mutant phenotype: PMID 17409253]
- Rac1 acts causally upstream of or within dendrite morphogenesis (occurs in CNS neuron (sensu Vertebrata)) [genetic interaction: PMID 20335472]
- Rac1 acts causally upstream of or within G protein-coupled receptor signaling pathway (occurs in neutrophil) [genetic interaction: PMID 21178006]
- Rac1 acts causally upstream of or within positive regulation of dendritic spine development (occurs in spinal cord dorsal horn) [genetic interaction, mutant phenotype: PMID 25865668]
- Rac1 acts causally upstream of or within dendrite development [direct assay: PMID 12213441]
- Rac1 acts causally upstream of or within synaptic transmission, GABAergic [genetic interaction: PMID 23258346]
- Rac1 acts causally upstream of or within regulation of neuron maturation [genetic interaction: PMID 23258346]
- Rac1 acts causally upstream of or within actin filament polymerization [direct assay: PMID 22750946]
- Rac1 acts causally upstream of or within homeostasis of number of cells within a tissue [genetic interaction: PMID 23258346]
- Rac1 acts causally upstream of or within cochlea morphogenesis [mutant phenotype: PMID 20016102]
- Rac1 acts causally upstream of or within cerebral cortex radially oriented cell migration (occurs in hippocampus marginal layer; results in movement of CNS neuron (sensu Vertebrata)) [mutant phenotype: PMID 17409253]
- Rac1 acts causally upstream of or within small GTPase-mediated signal transduction [direct assay: PMID 12525493]
- Rac1 acts causally upstream of or within positive regulation of phosphatidylinositol 3-kinase/protein kinase B signal transduction [mutant phenotype: PMID 15728722]
- Rac1 acts causally upstream of or within axon guidance (occurs in corpus striatum) [mutant phenotype: PMID 17409253]
- Rac1 acts causally upstream of or within positive regulation of lamellipodium assembly [sequence orthology: PMID 15467718]
- Rac1 acts causally upstream of or within cerebral cortex GABAergic interneuron development [genetic interaction: PMID 23258346]
- Rac1 acts causally upstream of or within hyperosmotic response [direct assay: PMID 12783890]
- Rac1 acts causally upstream of or within cell adhesion [direct assay: PMID 14657280]
- Rac1 acts causally upstream of or within regulation of cell morphogenesis [genetic interaction: PMID 23258346]
- Rac1 acts causally upstream of or within cell-cell junction organization [mutant phenotype: PMID 20016102]
- Rac1 acts causally upstream of or within dopaminergic neuron differentiation [genetic interaction: PMID 18953410]
- Rac1 has protein binding; input Iqgap1 [physical interaction: PMID 18604197]
- Rac1 has protein binding; input Tnfrsf12a [physical interaction: PMID 14573547]
- Rac1 has protein binding; input Akip1 [physical interaction: PMID 17227220]
- Rac1 has protein binding; input Ect2 [physical interaction: PMID 8464478]
- Rac1 has protein binding; input Iqgap3 [physical interaction: PMID 18604197]
Other statements:
- Rac1 (located in cell projection) [direct assay: PMID 15728722]
- Rac1 (located in cytoplasm) [direct assay: PMID 12213441]
- Rac1 (located in cytoplasmic vesicle (part of 2-cell stage embryo; part of early embryonic cell (metazoa))) [direct assay: PMID 14516655]
- Rac1 (located in cytoplasmic vesicle (part of compacted morula; part of early embryonic cell (metazoa))) [direct assay: PMID 14516655]
- Rac1 (located in cytoplasmic vesicle (part of early embryonic cell (metazoa); part of 4-8 cell stage embryo)) [direct assay: PMID 14516655]
- Rac1 (located in cytoplasmic vesicle (part of embryo; part of early embryonic cell (metazoa))) [direct assay: PMID 14516655]
- Rac1 (located in cytoplasmic vesicle) [direct assay: PMID 12783890]
- Rac1 (located in kinocilium (part of cochlea; part of cochlear inner hair cell)) [direct assay: PMID 23533177]
- Rac1 (located in lamellipodium) [direct assay: PMID 12783890]
- Rac1 (located in membrane) [direct assay: PMID 14657280]
- Rac1 (located in pericentriolar material (part of cochlea; part of cochlear inner hair cell)) [direct assay: PMID 23533177]
- Rac1 (located in plasma membrane (part of 2-cell stage embryo; part of early embryonic cell (metazoa))) [direct assay: PMID 14516655]
- Rac1 (located in plasma membrane (part of 4-8 cell stage embryo; part of early embryonic cell (metazoa))) [direct assay: PMID 14516655]